Organism: Chlorobaculum parvum (strain DSM 263 / NCIMB 8327) (Chlorobium vibrioforme subsp. thiosulfatophilum)

Member: D-alanine--D-alanine ligase, gene ddl (Cpar_0811), UniProt B3QMS4, EC 6.3.2.4
  2 D-alanine + ATP = D-alanyl-D-alanine + ADP + phosphate + H(+) [RHEA:11224]
  Cofactors: Mg(2+), Mn(2+)
  Location: Cytoplasm
  Evidence for the pathway: by sequence model
Member: Phospho-N-acetylmuramoyl-pentapeptide-transferase, gene mraY (Cpar_2067), UniProt B3QLW7, EC 2.7.8.13
  UDP-N-acetyl-alpha-D-muramoyl-L-alanyl-gamma-D-glutamyl-meso-2,6-diaminopimeloyl-D-alanyl-D-alanine + di-trans,octa-cis-undecaprenyl phosphate = di-trans,octa-cis-undecaprenyl diphospho-N-acetyl-alpha-D-muramoyl-L-alanyl-D-glutamyl-meso-2,6-diaminopimeloyl-D-alanyl-D-alanine + UMP [RHEA:28386]
  Cofactors: Mg(2+)
  Location: Cell inner membrane; Multi-pass membrane protein
  Evidence for the pathway: by sequence model
Member: UDP-N-acetylglucosamine 1-carboxyvinyltransferase, gene murA (Cpar_0581), UniProt B3QM48, EC 2.5.1.7
  phosphoenolpyruvate + UDP-N-acetyl-alpha-D-glucosamine = UDP-N-acetyl-3-O-(1-carboxyvinyl)-alpha-D-glucosamine + phosphate [RHEA:18681]
  Location: Cytoplasm
  Evidence for the pathway: by sequence model
Member: UDP-N-acetylmuramate--L-alanine ligase, gene murC (Cpar_2063), UniProt B3QLW3, EC 6.3.2.8
  UDP-N-acetyl-alpha-D-muramate + L-alanine + ATP = UDP-N-acetyl-alpha-D-muramoyl-L-alanine + ADP + phosphate + H(+) [RHEA:23372]
  Location: Cytoplasm
  Evidence for the pathway: by sequence model
Member: UDP-N-acetylmuramoylalanine--D-glutamate ligase, gene murD (Cpar_2066), UniProt B3QLW6, EC 6.3.2.9
  UDP-N-acetyl-alpha-D-muramoyl-L-alanine + D-glutamate + ATP = UDP-N-acetyl-alpha-D-muramoyl-L-alanyl-D-glutamate + ADP + phosphate + H(+) [RHEA:16429]
  Location: Cytoplasm
  Function: Cell wall formation. Catalyzes the addition of glutamate to the nucleotide precursor UDP-N-acetylmuramoyl-L-alanine (UMA).
  Evidence for the pathway: by sequence model
Member: UDP-N-acetylglucosamine--N-acetylmuramyl-(pentapeptide) pyrophosphoryl-undecaprenol N-acetylglucosamine transferase, gene murG (Cpar_2064), UniProt B3QLW4, EC 2.4.1.227
  di-trans,octa-cis-undecaprenyl diphospho-N-acetyl-alpha-D-muramoyl-L-alanyl-D-glutamyl-meso-2,6-diaminopimeloyl-D-alanyl-D-alanine + UDP-N-acetyl-alpha-D-glucosamine = di-trans,octa-cis-undecaprenyl diphospho-[N-acetyl-alpha-D-glucosaminyl-(1->4)]-N-acetyl-alpha-D-muramoyl-L-alanyl-D-glutamyl-meso-2,6-diaminopimeloyl-D-alanyl-D-alanine + UDP + H(+) [RHEA:31227]
  Location: Cell inner membrane; Peripheral membrane protein; Cytoplasmic side
  Function: Cell wall formation. Catalyzes the transfer of a GlcNAc subunit on undecaprenyl-pyrophosphoryl-MurNAc-pentapeptide (lipid intermediate I) to form undecaprenyl-pyrophosphoryl-MurNAc-(pentapeptide)GlcNAc (lipid intermediate II).
  Evidence for the pathway: by sequence model
Member: Glutamate racemase, gene murI (Cpar_1750), UniProt B3QQD9, EC 5.1.1.3
  L-glutamate = D-glutamate [RHEA:12813]
  Function: Provides the (R)-glutamate required for cell wall biosynthesis.
  Evidence for the pathway: by sequence model

Pathway: peptidoglycan biosynthesis (cell wall biogenesis) in Chlorobaculum parvum (strain DSM 263 / NCIMB 8327) (Chlorobium vibrioforme subsp. thiosulfatophilum).
